C1b-C2b:*-*:C1c+C6a-C2b+C6a; C1c-C2b:O1a-*:C1b+C6a-C2b+C6a
KEGG reaction class RC00443 (atom-type changes at the reaction centre, the different atoms and the matched atoms)

Substrate-product pairs
Fumarate / (S)-Malate
(R)-Malate / Maleic acid

Reactions
(S)-Malate <=> Fumarate + H2O (R01082)
(R)-Malate <=> Maleic acid + H2O (R02419)

Pathways
Citrate cycle (TCA cycle) (rn00020)
Pyruvate metabolism (rn00620)
Butanoate metabolism (rn00650)
Other carbon fixation pathways (rn00720)
Metabolic pathways (rn01100)
Biosynthesis of secondary metabolites (rn01110)
Microbial metabolism in diverse environments (rn01120)
Carbon metabolism (rn01200)

Orthologs
fumarate hydratase D [EC:4.2.1.2] (K01675)
fumarate hydratase, class I [EC:4.2.1.2] (K01676)
fumarate hydratase subunit alpha [EC:4.2.1.2] (K01677)
fumarate hydratase subunit beta [EC:4.2.1.2] (K01678)
fumarate hydratase, class II [EC:4.2.1.2] (K01679)
fumarate hydratase E [EC:4.2.1.2] (K01774)
